Regulated entity: DSCAML1
Type: protein
Organism: Homo sapiens
Identifier: Q8TD84
Protein name: Cell adhesion molecule DSCAML1

Curated causal relations that act on it:
- IPO5 (Importin-5) up-regulates the activity of DSCAML1 by relocalization.
  Evidence (PMID 30745319; Homo sapiens, neuron): DSCAM and DSCAML1 specifically interacted with the importin beta IPO5, whereas deletion of the identified NLSs abolished this specific interaction and suppressed nuclear translocation of the DSCAM/L1 ICDs in cell lines and cultured neurons. This suggests a direct role of IPO5 in the nuclear import of the DSCAM/L1 ICDs.
- gamma-secretase (complex: PSEN1, NCSTN, APH1A, PSENEN) down-regulates the quantity of DSCAML1 by cleavage.
  Evidence (PMID 30745319; Homo sapiens, neuron): γ‐secretase‐mediated intra‐membrane cleavage of DSCAM receptors results in the release of the DSCAM ICD, which is likely proceeded by shedding of the DSCAM ectodomain. Interaction of IPO5 with the NLS of DSCAM then leads to importin‐mediated nuclear import of the DSCAM ICD. In the nucleus, the DSCAM ICD may regulate the transcription of genes involved in neuronal development and function, thereby regulating processes such as neurite outgrowth, branching, and repulsion, as well as synapse formation, axon guidance, and neuronal cell death and survival.